4alpha-formyl-5alpha-cholest-7-en-3beta-ol (cpd45789) in ModelSEED biochemistry

formula C28H46O2, charge 0, mass 414.67; SMILES CC(C)CCC[C@@H](C)[C@H]1CC[C@H]2C3=CC[C@H]4[C@H](C=O)[C@@H](O)CC[C@]4(C)[C@H]3CC[C@]12C; InChIKey JOBRDKSINVPTQA-LVSAPHKCSA-N

MetaCyc CPD-22764

Formed in:
- O2 + 2 H+ + 2 FERROCYTOCHROME-B5 + 4alpha-hydroxymethyl-5alpha-cholest-7-en-3beta-ol <=> 2 H2O + 2 FERRICYTOCHROME-B5 + 4alpha-formyl-5alpha-cholest-7-en-3beta-ol (rxn60447)
Consumed in:
- O2 + H+ + 2 FERROCYTOCHROME-B5 + 4alpha-formyl-5alpha-cholest-7-en-3beta-ol <=> H2O + 3beta-Hydroxy-5alpha-cholest-7-ene-4alpha-carboxylate + 2 FERRICYTOCHROME-B5 (rxn57867)